MTOR signaling pathway
Hitting the Golden TORget: Curcumin’s Effects on mTOR Signaling. Christopher S. Beevers, et al. Anticancer Agents Med Chem. ;13(7):988-994. PMC3638063, Fig. 1

The mTOR signaling pathway. mTOR functions as two distinct signaling complexes, mTORC1 and mTORC2. mTOR signaling regulates multiple cellular processes by sensing nutrients, energy, growth factors and stress. Arrows represent activation, whereas bars represent inhibition. IRS, insulin receptor substrates; PIP2, phosphatidylinositol (4, 5)-bisphosphate; PIP3, phosphatidylinositol-3, 4, 5-trisphosphate; PDK1, phosphoinositide-dependent kinase 1; TSC, tuberous sclerosis complex; Rheb, Ras homolog enriched in brain; AMPK, AMP-activated kinase; Grb10, growth factor receptor-bound protein 10.

Possible Homo sapiens genes, matched automatically to the figure's text: MTOR, PTEN, MLST8, RICTOR, PDK1, DEPTOR, SGK1, TSC2, TSC1, RHEB, GRB10, EIF4E
